Pathway figure: Metabolic engineering of Escherichia coli BW25113 for the production of 5-Aminolevulinic Acid based on CRISPR/Cas9 mediated gene knockout and metabolic pathway modification
Paper: Metabolic engineering of Escherichia coli BW25113 for the production of 5-Aminolevulinic Acid based on CRISPR/Cas9 mediated gene knockout and metabolic pathway modification. Changchuan Ye, et al. J Biol Eng. 2022;16:26. PMC9563957, F4

Caption: The reactions catalyzed by corresponding genes. The reaction directions shown in accordance with the physiological direction of the reaction. A GdhA catalyzes the ATP-independent amination of α-ketoglutarate to yield L-glutamate. B YbdK catalyzes the ATP-dependent ligation of glutamate with cysteine. C GadB catalyzes the cleavage of L-glutamate into carbon dioxide and 4-aminobutanoate
